Pathway figure: Ion channels in IVDD
Paper: Electric currents in disc health: The role of ion channels in intervertebral disc pathophysiology. Hengxiang Shu, et al. J Orthop Translat. 2025 Jul;53(NA). PMC12221575, F2
Possible Homo sapiens genes, matched automatically to the figure's text: IVD, PIEZO1, TRPV4, GPX4, ACSL4, NLRP3, POSTN, CDK2, CDK4, CDK6, LIF, VEGFA

Caption: The role of ion channels in IVDD. When activated by mechanical stress and extracellular H+, ion channels distributed in IVD cell membrane including PIEZO1, ASIC and TRPV4 subsequently open and mediate the influx of Ca2+ and Fe3+. Intracellular iron overload brought on by the Fe3+ influx ultimately results in ferroptosis as a stress response. The influx of Ca2+ activates the NF-κB pathway to mediates senescence, apoptosis and pyroptosis of IVD cells via transcriptionally upregulating downstream proteins and pro-inflammatory cytokines. P2X7R distributed on the cell nuclear membrane can also bind to NLRP3 to promote the release of IL-1β
